Pathway figure: Model for the apoptotic signalling pathway mediated by NGF withdrawal
Paper: Role of Apoptosis Signal-Regulating Kinase in Regulation of the c-Jun N-Terminal Kinase Pathway and Apoptosis in Sympathetic Neurons. Takashi Kanamoto, et al. Mol Cell Biol. 2000 Jan;20(1):196-204. PMC85075, F7
Possible Homo sapiens genes, matched automatically to the figure's text: MAP3K5, CDC42, JUN, MAPK8, MAPK9, MAPK10, NGF

Caption: Model for the apoptotic signalling pathway mediated by NGF withdrawal. Removal of the survival agent, NGF, activates the small GTPase Cdc42. Activated Cdc42 leads to activation of ASK1 which induces an increase in JNK activity. Presumably, phosphorylation of c-Jun activates its transcriptional activity, which then turn on the transcription of genes necessary for neuronal apoptosis to proceed.
